Diaph3, Chmp5 mouse PMID:33036023
Organism: Mus musculus
Type: Gene Ontology causal activity model

Activities:
1. activity of Chmp5 [direct assay: PMID 33036023]
   is causally upstream of or within erythrocyte differentiation [direct assay: PMID 33036023]

2. activity of Diaph3 [mutant phenotype: PMID 33036023]
   is causally upstream of or within protein-containing complex remodeling [mutant phenotype: PMID 33036023]

3. activity of Diaph3 [mutant phenotype: PMID 33036023]
   is causally upstream of or within erythrocyte differentiation [mutant phenotype: PMID 33036023]

4. activity of Diaph3 [mutant phenotype: PMID 33036023]
   is causally upstream of or within organelle organization [mutant phenotype: PMID 33036023]

5. activity of Diaph3 [mutant phenotype: PMID 33036023]
   is causally upstream of or within actin cytoskeleton organization [mutant phenotype: PMID 33036023]

6. activity of Diaph3 [mutant phenotype: PMID 33036023]
   is causally upstream of or within actin filament polymerization [mutant phenotype: PMID 33036023]

7. activity of Diaph3 [mutant phenotype: PMID 33036023]
   is causally upstream of or within endosomal transport [mutant phenotype: PMID 33036023]

8. activity of Diaph3 [mutant phenotype: PMID 33036023]
   is causally upstream of or within gene expression [mutant phenotype: PMID 33036023]

9. activity of Diaph3 [mutant phenotype: PMID 33036023]
   is causally upstream of or within autophagosome-lysosome fusion [mutant phenotype: PMID 33036023]
Other statements:
- Chmp5
- ESCRT I complex (made of Diaph3) [mutant phenotype: PMID 33036023]
- erythrocyte differentiation
- molecular_function

Gene products: Chmp5, Diaph3